# Drug Groups (part 6 of 10)
KEGG BRITE hierarchy br08330

Anti-allergic agent:
      D08587 Thonzylamine
      D01801 Thonzylamine hydrochloride
    DG00382 Mepyramine
      D08183 Mepyramine
      D05660 Pyrilamine maleate
      D08184 Mepyramine theophyllineacetate
    DG00383 Tripelennamine
      D08645 Tripelennamine
      D02091 Tripelennamine hydrochloride
      D06246 Tripelennamine citrate
    DG00384 Chloropyramine
      D07195 Chloropyramine
      D07679 Chloropyramine hydrochloride
    DG00385 Promethazine
      D00494 Promethazine
      D00480 Promethazine hydrochloride
      D01242 Promethazine teoclate
      D03290 Promethazine methylenedisalicylate
      D08432 Promethazine maleate
      D08768 Promethazine hibenzate
    DG00386 Dimetindene
      D07853 Dimetindene
      D01343 Dimethindene maleate
    DG00387 Clemastine
      D03535 Clemastine
      D00666 Clemastine fumarate
    DG00388 Bamipine
      D07197 Bamipine
      D07492 Bamipine dihydrochloride
      D07493 Bamipine lactate
    DG01100 Pheniramine
      D08355 Pheniramine
      D01174 Pheniramine maleate
    DG00389 Isothipendyl
      D08091 Isothipendyl
      D01143 Isothipendyl hydrochloride
    DG00390 Diphenhydramine
      D00300 Diphenhydramine
      D00669 Diphenhydramine hydrochloride
      D02419 Diphenhydramine salicylate
      D03285 Diphenhydramine tannate
      D03360 Diphenhydramine laurylsulfate
      D03854 Diphenhydramine citrate
      D00520 Dimenhydrinate
    DG00391 Chlorphenoxamine
      D07198 Chlorphenoxamine
      D07684 Chlorphenoxamine hydrochloride
    DG01035 Levocabastine
      D08117 Levocabastine
      D01717 Levocabastine hydrochloride
    DG01036 Azelastine
      D07483 Azelastine
      D00659 Azelastine hydrochloride
    DG01037 Antazoline
      D07458 Antazoline
      D02950 Antazoline phosphate
      D07459 Antazoline hydrochloride
    DG01039 Olopatadine
      D08293 Olopatadine
      D01192 Olopatadine hydrochloride
    D03166 Bromodiphenhydramine hydrochloride
    DG01094 Diphenylpyraline
      D07862 Diphenylpyraline
      D01172 Diphenylpyraline hydrochloride
      D01627 Diphenylpyraline teoclate
    DG01095 Carbinoxamine
      D07617 Carbinoxamine
      D01336 Carbinoxamine maleate
      D09808 Carbinoxamine diphenyldisulfonate
    DG01096 Doxylamine
      D07878 Doxylamine
      D02327 Doxylamine succinate
    DG01097 Brompheniramine
      D07543 Brompheniramine
      D00663 Brompheniramine maleate
    DG01098 Dexchlorpheniramine
      D07803 Dexchlorpheniramine
      D00668 Dexchlorpheniramine maleate
    DG01099 Chlorphenamine
      D07398 Chlorphenamine
      D00665 Chlorpheniramine maleate
      D03475 Chlorpheniramine polistirex
    D03704 Dexbrompheniramine maleate
    DG01101 Alimemazine
      D07125 Alimemazine
      D02245 Trimeprazine tartrate
    D01324 Mequitazine
    DG01104 Buclizine
      D07547 Buclizine
      D02089 Buclizine hydrochloride
    DG01105 Cyclizine
      D03621 Cyclizine
      D02090 Cyclizine lactate
      D03622 Cyclizine hydrochloride
    DG01106 Meclozine
      D08163 Meclozine
      D01317 Meclizine hydrochloride
    D01773 Oxatomide
    DG01107 Cetirizine
      D07662 Cetirizine
      D00664 Cetirizine hydrochloride
    DG01108 Levocetirizine
      D07402 Levocetirizine
      D08118 Levocetirizine dihydrochloride
    DG01109 Cyproheptadine
      D07765 Cyproheptadine
      D02234 Cyproheptadine hydrochloride
    DG01110 Phenindamine
      D08353 Phenindamine
      D02148 Phenindamine tartrate
    DG01111 Triprolidine
      D08648 Triprolidine
      D01782 Triprolidine hydrochloride
    DG01112 Azatadine
      D07482 Azatadine
      D00662 Azatadine maleate
    D00234 Astemizole
    D00521 Terfenadine
    D00364 Loratadine
    DG01113 Mebhydrolin
      D08161 Mebhydrolin
      D01786 Mebhydrolin napadisilate
    DG01114 Deptropine
      D07404 Deptropine
      D07790 Deptropine citrate
    DG01115 Ketotifen
      D08105 Ketotifen
      D01332 Ketotifen fumarate
    D02760 Acrivastine
    D01478 Ebastine
    D07406 Pimethixene
    DG01116 Epinastine
      D07900 Epinastine
      D01713 Epinastine hydrochloride
    D01117 Mizolastine
    DG01117 Fexofenadine
      D07958 Fexofenadine
      D00671 Fexofenadine hydrochloride
    D03693 Desloratadine
    DG01118 Rupatadine
      D07407 Rupatadine
      D08497 Rupatadine fumarate
    D09570 Bilastine
    DG01144 Emedastine
      D07890 Emedastine
      D02249 Emedastine difumarate
    D06552 Alcaftadine
    DG00265 Ketanserin
      D02363 Ketanserin
      D08099 Ketanserin tartrate
    DG00843 Dimetotiazine
      D07854 Dimetotiazine
      D01902 Fonazine mesylate
    DG00867 Chlorpromazine
      D00270 Chlorpromazine
      D00789 Chlorpromazine hydrochloride
      D03274 Chlorpromazine hibenzate
      D04034 Chlorpromazine phenolphthalinate
      D09819 Chlorpromazine tannate
    DG00898 Olanzapine
      D00454 Olanzapine
      D06623 Olanzapine pamoate
    DG00899 Quetiapine
      D08456 Quetiapine
      D00458 Quetiapine fumarate
    DG00912 Hydroxyzine
      D08054 Hydroxyzine
      D00672 Hydroxyzine hydrochloride
      D01096 Hydroxyzine pamoate
    DG00930 Opipramol
      D08297 Opipramol
      D01477 Opipramol hydrochloride
    DG01005 Cinnarizine
      D01295 Cinnarizine
      D07734 Cinnarizine dihydrochloride
    DG01327 Bepotastine
      D09705 Bepotastine
      D01654 Bepotastine besylate
    DG01328 Homochlorcyclizine
      D08041 Homochlorcyclizine
      D01460 Homochlorcyclizine hydrochloride
    D04494 Icotidine
    D05196 Noberastine
    D05742 Rocastine hydrochloride
    D06021 Tecastemizole
    D06063 Temelastine
    D07860 Dioxopromethazine hydrochloride
  DG01556 Histamine receptor H3 antagonist
    DG01004 Betahistine
      D07522 Betahistine
      D01592 Betahistine mesilate
      D03102 Betahistine hydrochloride
    D03518 Cipralisant maleate
DG01805 Mediator release inhibitor
  DG00098 Cromoglicic acid
    D07753 Cromoglicic acid
    D00526 Cromolyn sodium
    D02589 Cromoglicate lisetil
    D09790 Cromoglicate lisetil hydrochloride
  DG01038 Nedocromil
    D05129 Nedocromil
    D00527 Nedocromil sodium
    D05130 Nedocromil calcium
  D01828 Amlexanox
  DG02929 Pemirolast
    D07476 Pemirolast
    D01088 Pemirolast potassium
  D02027 Tranilast
  D03233 Acitazanolast hydrate
  D01669 Tazanolast
  D01890 Repirinast
DG01517 Thromboxane A2 receptor antagonist
  D07140 Picotamide
  D01123 Seratrodast
  D01128 Ramatroban
  DG01350 Ifetroban
    D04500 Ifetroban
    D04501 Ifetroban sodium
  D03642 Daltroban
  D05727 Ridogrel
  D05970 Sulotroban
  D06280 Vapiprost hydrochloride
  D09774 Imitrodast sodium
DG01541 Cysteinyl leukotriene receptor antagonist
  D00411 Zafirlukast
  DG01065 Pranlukast
    D08408 Pranlukast
    D02732 Pranlukast hydrate
  DG01066 Montelukast
    D08229 Montelukast
    D00529 Montelukast sodium
  D01385 Ibudilast
  DG01244 Ablukast
    D02739 Ablukast
    D02741 Ablukast sodium
  D02384 Verlukast
  D02846 Cinalukast
  D02848 Pobilukast edamine
  D02849 Ritolukast
  D02850 Sulukast
  D02851 Tomelukast
  D04074 Etalocib
  D05085 Moxilubant maleate
  D06140 Ticolubant
  D06659 Tipelukast

Anti-inflammatory:
DG01955 Corticosteroid
  DG02068 Glucocorticoid
    DG00410 Methylprednisolone
      D00407 Methylprednisolone
      D00751 Methylprednisolone sodium succinate
      D00979 Methylprednisolone acetate
      D05000 Methylprednisolone hemisuccinate
      D05001 Methylprednisolone sodium phosphate
      D05002 Methylprednisolone suleptanate
      D07203 Methylprednisolone aceponate
    DG00012 Hydrocortisone
      D00088 Hydrocortisone
      D00165 Hydrocortisone acetate
      D00976 Hydrocortisone cypionate
      D00977 Hydrocortisone sodium phosphate
      D00978 Hydrocortisone sodium succinate
      D01442 Hydrocortisone succinate
      D01619 Hydrocortisone butyrate
      D01886 Hydrocortisone probutate
      D02288 Hydrocortisone valerate
      D04467 Hydrocortisone hemisuccinate
      D06876 Hydrocortisone aceponate
      D09796 Hydrocortisone caproate
    DG00093 Prednisolone
      D00472 Prednisolone
      D00980 Prednisolone acetate
      D00981 Prednisolone sodium phosphate
      D00982 Prednisolone tebutate
      D01239 Prednisolone sodium succinate
      D01998 Prednisolone farnesylate
      D02156 Prednisolone hemisuccinate
      D03301 Prednisolone valerate acetate
      D08412 Prednisolone pivalate
      D08413 Prednisolone sodium metazoate
      D08414 Prednisolone 21-(sodium tetrahydrophthalate)
      D08415 Prednisolone steaglate
    DG00411 Clobetasone
      D07717 Clobetasone
      D01273 Clobetasone butyrate
    DG00412 Flumetasone
      D04208 Flumethasone
      D01464 Flumethasone pivalate
    DG00413 Fluocortin
      D07972 Fluocortin
      D04217 Fluocortin butyl
    D04225 Fluperolone acetate
    DG00294 Fluorometholone
      D01367 Fluorometholone
      D04221 Fluorometholone acetate
    DG00414 Fluprednidene
      D07201 Fluprednidene
      D07980 Fluprednidene acetate
    D03696 Desonide
    DG00010 Triamcinolone
      D00385 Triamcinolone
      D00983 Triamcinolone acetonide
      D00984 Triamcinolone diacetate
      D00985 Triamcinolone hexacetonide
      D06216 Triamcinolone acetonide sodium phosphate
    DG00415 Alclometasone
      D07116 Alclometasone
      D01820 Alclometasone dipropionate
    DG00011 Dexamethasone
      D00292 Dexamethasone
      D00975 Dexamethasone sodium phosphate
      D01510 Dexamethasone metasulfobenzoate sodium
      D01615 Dexamethasone palmitate
      D01632 Dexamethasone dipropionate
      D01948 Dexamethasone valerate
      D02174 Dexamethasone acetate
      D02591 Dexamethasone acefurate
      D02592 Dexamethasone beloxil
      D07073 Dexamethasone cipecilate
      D07796 Dexamethasone 21-acetate
      D07797 Dexamethasone isonicotinate
      D07798 Dexamethasone sodium hemisulfate
      D07799 Dexamethasone 21-tebutate
      D07800 Dexamethasone 21-valerate
      D07801 Dexamethasone phenylpropionate
      D07802 Dexamethasone phosphate
    DG00416 Clocortolone
      D07719 Clocortolone
      D02287 Clocortolone pivalate
      D03541 Clocortolone acetate
    DG00095 Betamethasone
      D00244 Betamethasone
      D00972 Betamethasone sodium phosphate
      D01357 Betamethasone valerate
      D01402 Betamethasone acetate
      D01637 Betamethasone dipropionate
      D02032 Betamethasone butyrate propionate
      D02286 Betamethasone benzoate
    D04201 Flucloronide
    D03697 Desoximetasone
    D01825 Fluocinolone acetonide
    DG00295 Fluocortolone
      D04218 Fluocortolone
      D04219 Fluocortolone caproate
      D07973 Fluocortolone 21-pivalate
    DG00417 Diflucortolone
      D03812 Diflucortolone
      D01764 Diflucortolone valerate
      D03813 Diflucortolone pivalate
    D00328 Flurandrenolide
    D00325 Fluocinonide
    D00246 Budesonide
    DG00418 Diflorasone
      D07827 Diflorasone
      D01327 Diflorasone diacetate
    D01387 Amcinonide
    D07202 Halometasone
    DG00419 Mometasone
      D08227 Mometasone
      D00690 Mometasone furoate
      D03325 Mometasone furoate hydrate
    DG00097 Beclometasone
      D07495 Beclometasone
      D00689 Beclomethasone dipropionate
      D11572 Beclomethasone dipropionate monohydrate
    DG00420 Fluticasone
      D07981 Fluticasone
      D01708 Fluticasone propionate
      D06315 Fluticasone furoate
    D05601 Prednicarbate
    D01266 Difluprednate
    DG00421 Halobetasol
      D08660 Ulobetasol
      D04409 Halobetasol propionate
    DG00422 Clobetasol
      D07715 Clobetasol
      D01272 Clobetasol propionate
    D01308 Halcinonide
    DG00508 Paramethasone
      D07464 Paramethasone
      D01229 Paramethasone acetate
    DG00094 Prednisone
      C07370 Prednisone
      D00473 Prednisone
      D08416 Prednisone acetate
    DG00509 Cortisone
      D07749 Cortisone
      D00973 Cortisone acetate
    D07230 Prednylidene
    D05729 Rimexolone
    D03671 Deflazacort
    D03561 Cloprednol
    D06673 Meprednisone
    D03594 Cortivazol
    D11000 Vamorolone
    DG00096 Tixocortol
      D08610 Tixocortol
      D06171 Tixocortol pivalate
    DG01040 Flunisolide
      C07005 Flunisolide
      D00324 Flunisolide
      D04214 Flunisolide acetate
    D01703 Ciclesonide
    D02289 Medrysone
    D04244 Formocortal
    DG01127 Loteprednol
      D08147 Loteprednol
      D01689 Loteprednol etabonate
    D01434 Deprodone propionate
    DG01545 Resocortol
      D08476 Resocortol
      D05719 Resocortol butyrate
  D10528 Aldosterone
  DG00506 Fludrocortisone
    D07967 Fludrocortisone
    D00986 Fludrocortisone acetate
DG01504 Nonsteroidal anti-inflammatory drug (NSAID)
  DG01947 Anti-inflammatory drug, pyrazolone
    DG01949 Anti-inflammatory drug, phenylbutazone
      DG00745 Phenylbutazone
        D00510 Phenylbutazone
        D08363 Phenylbutazone calcium
        D08364 Phenylbutazone sodium
      D07262 Mofebutazone
      DG00746 Oxyphenbutazone
        D08324 Oxyphenbutazone
        D05319 Oxyphenbutazone hydrate
      D07263 Clofezone
      D01567 Ketophenylbutazone
      D01305 Feprazone
      D01289 Suxibuzone
      D05451 Phenbutazone sodium glycerate
      D08630 Tribuzone (prop.INN)
    D01776 Antipyrine
    DG00827 Metamizole sodium
      D08190 Dipyrone
      D01762 Dipyrone
    D00556 Aminopyrine
    D01380 Isopropylantipyrine
    D01437 Nifenazone
    D01706 Migrenin
  DG01906 Anti-inflammatory drug, acetic acid derivatives
    DG01898 Anti-inflammatory drug, phenylacetic acid derivative
      DG00441 Diclofenac
        D07816 Diclofenac
        D00903 Diclofenac potassium
        D00904 Diclofenac sodium
        D07817 Diclofenac diethylamine
        D07818 Diclofenac epolamine
        D07819 Diclofenac calcium
      D01252 Alclofenac
      D01545 Aceclofenac
      D01344 Fenbufen
      DG00764 Felbinac
        D01675 Felbinac
        D01841 Felbinac ethyl
      DG01128 Bromfenac
        D07541 Bromfenac
        D03163 Bromfenac sodium
      DG01249 Amfenac
        D07443 Amfenac
        D01788 Amfenac sodium
      D01189 Metiazinic acid
      D01963 Ibufenac
      D04142 Fenclofenac
      D06143 Tifurac sodium
    DG01899 Anti-inflammatory drug, indoleacetic acid derivative
      DG00241 Indometacin
        D00141 Indomethacin
        D01565 Indometacin farnesil
        D02110 Indomethacin sodium
      D01582 Acemetacin
      D07266 Oxametacin
      DG00750 Proglumetacin
        D08427 Proglumetacin
        D01765 Proglumetacin maleate
      D05995 Talmetacin
      D06364 Zidometacin
    D00120 Sulindac
    DG00747 Tolmetin
      D02355 Tolmetin
      D00158 Tolmetin sodium
    D06382 Zomepirac sodium
    DG00748 Bumadizone
      D07264 Bumadizone
      D07549 Bumadizone calcium salt hemihydrate
    D00315 Etodolac
    DG00749 Lonazolac
      D07265 Lonazolac
      D08142 Lonazolac calcium salt
    D01975 Fentiazac
    DG00751 Ketorolac
      D08104 Ketorolac
      D00813 Ketorolac tromethamine
    D01271 Bufexamac
    DG00765 Bendazac
      D01594 Bendazac
      D07503 Bendazac lysine
    D05143 Nepafenac
    D01330 Clidanac
    D01718 Mofezolac
    D02944 Anirolac
    D03560 Clopirac
    D03727 Dexpemedolac
    D04144 Fenclorac
    D04638 Isoxepac
    D05404 Pemedolac
    D05619 Prodolic acid
    D05830 Sermetacin
    D06156 Tiopinac
    D07453 Amtolmetin guacil
    D07888 Eltenac
    D08021 Glucametacin
  DG01910 Anti-inflammatory drug, oxicams
    DG00752 Piroxicam
      D00127 Piroxicam
      D05511 Piroxicam betadex
      D05512 Piroxicam cinnamate
      D05513 Piroxicam olamine
    D01767 Tenoxicam
    D07267 Droxicam
    D01866 Lornoxicam
    D00969 Meloxicam
    D01397 Ampiroxicam
    D04003 Enolicam sodium
    D04639 Isoxicam
    D05937 Sudoxicam
    D06082 Tesicam
  DG01908 Anti-inflammatory drug, propionic acid derivative
    DG00245 Ibuprofen
      D00126 Ibuprofen
      D01122 Ibuprofen piconol
      D04490 Ibuprofen aluminum
      D06606 Ibuprofen lysine
      D08058 Ibuprofen arginine salt
      D08059 Ibuprofen sodium
      D09760 Ibuprofen sodium
      D12597 Ibuprofen trelamine
      D12598 Ibuprofen trelamine hydrochloride
    DG00455 Naproxen
      D00118 Naproxen
      D00970 Naproxen sodium
      D10017 Naproxen etemesil
    DG00753 Ketoprofen
      D00132 Ketoprofen
      D08102 Ketoprofen lysine
      D08103 Ketoprofen sodium
    DG00754 Fenoprofen
      D02350 Fenoprofen
      D00968 Fenoprofen calcium
    D01344 Fenbufen
    D03080 Benoxaprofen
    D00452 Suprofen
    D05515 Pirprofen
    DG00755 Flurbiprofen
      D00330 Flurbiprofen
      D01475 Flurbiprofen axetil
      D02290 Flurbiprofen sodium
      D10254 Esflurbiprofen
    D04530 Indoprofen
    D01325 Tiaprofenic acid
    D00463 Oxaprozin
    D07268 Ibuproxam
    DG00756 Dexibuprofen
      D03715 Dexibuprofen
      D03718 Dexibuprofen lysine
    D07219 Flunoxaprofen
    D01513 Alminoprofen
    D07269 Dexketoprofen
    D09568 Naproxcinod
    DG01251 Loxoprofen
      D08149 Loxoprofen
      D01709 Loxoprofen sodium hydrate
    D01865 Pelubiprofen
    D07141 Indobufen
    DG01250 Piketoprofen
      D08374 Piketoprofen
      D08375 Piketoprofen hydrochloride
    D01578 Pranoprofen
    D01547 Zaltoprofen
    D01185 Protizinic acid
    D01851 Mepranoprofen arbamel
    D01874 Vedaprofen
    D03410 Carprofen
    D03489 Cicloprofen
    D03540 Cliprofen
    D04273 Furaprofen
    D04277 Furobufen
    D05121 Naproxol
    D08153 Mabuprofen
  DG01911 Anti-inflammatory drug, fenamic acid derivatives
    D00151 Mefenamic acid
    D01183 Tolfenamic acid
    DG00757 Flufenamic acid
      D01581 Flufenamic acid
      D01823 Ufenamate
      D03254 Flufenamate aluminum
    DG00758 Meclofenamic acid
      D02341 Meclofenamic acid
      D00169 Meclofenamate sodium
      D08162 Meclofenamate sodium
    D04102 Etofenamate
    D01267 Floctafenine
  DG01922 Selective COX2 inhibitor
    DG01907 Anti-inflammatory drug, coxibs
      D00567 Celecoxib
      D00568 Rofecoxib
      D02709 Valdecoxib
      DG00759 Parecoxib
        D03716 Parecoxib
        D03717 Parecoxib sodium
      D03710 Etoricoxib
      D03714 Lumiracoxib
      D10656 Polmacoxib
      D01974 Tilmacoxib
      D03689 Deracoxib
      D03712 Firocoxib
      D04863 Mavacoxib
      D08657 Apricoxib
    D00315 Etodolac
    D01866 Lornoxicam
    D00969 Meloxicam
    D00425 Nabumetone
    D01547 Zaltoprofen
  DG01909 Anti-inflammatory drug, salicylic acid derivatives
    DG00015 Acetylsalicylic acid
      D00109 Aspirin
      D05181 Aspirin aluminum
      D07579 Aspirin calcium salt
      D07580 Aspirin DL-lysine
      D07581 Aspirin magnesium salt
      D07582 Aspirin sodium
      D12595 Aspirin trelamine
      D12596 Aspirin trelamine hydrochloride
    D07421 Aloxiprin
    D00810 Choline salicylate
    D00566 Sodium salicylate
    D01811 Salicylamide
    D00428 Salsalate
    D01466 Ethenzamide
    D07290 Dipyrocetyl
    D07291 Benorilate
    D00130 Diflunisal
    D07292 Guacetisal
    D03385 Carbaspirin calcium
    D07293 Imidazole salicylate
    D00448 Sulfasalazine
    D00377 Mesalamine
    DG00099 Olsalazine
      D08295 Olsalazine
      D00727 Olsalazine sodium
    DG00100 Balsalazide
      D07488 Balsalazide
      D02715 Balsalazide disodium
    D08501 Trolamine salicylate
    D01087 Methyl salicylate
    DG01920 Thiosalicylic acid
      D08586 Thiosalicylic acid
      D00971 Sodium thiosalicylate
    D00827 Magnesium salicylate
    D01557 Glycol salicylate
    D04145 Fendosal
    D04206 Flufenisal
    D05788 Salcolex
    D05998 Talosalate
    D05791 Salicylate meglumine
    D07824 Diethylamine salicylate
    D07991 Fosfosal
    D05789 Salethamide maleate
    D05793 Salnacedin
    D07612 Sodium salamidacetate
  D08275 Niflumic acid
  DG00014 Benzydamine
    D07516 Benzydamine
    D01410 Benzydamine hydrochloride
    D07517 Benzydamine salicylate
  D01049 Nimesulide
  DG01149 Guaiazulen
    D01037 1,4-Dimethyl-7-isopropylazulene
    D02075 Sodium gualenate
    D02706 Sodium gualenate hydrate
  DG01298 Tiaramide
    D08592 Tiaramide
    D01341 Tiaramide hydrochloride
  D01661 Bucolome
  D02264 Dipotassium glycyrrhizinate
  D01353 Emorfazone
  D01394 Epirizole
  D03652 Darbufelone mesylate
  D05598 Pravadoline maleate
DG01981 Anilide derivative, anti-inflammatory
  D00217 Acetaminophen
  D00569 Phenacetin
  D01116 Bucetin
  DG00828 Propacetamol
    D07294 Propacetamol
    D08434 Propacetamol hydrochloride
  D03181 Butacetin
DG01985 Disease modifying anti-rheumatic drug (DMARD)
  DG01912 Gold preparations
    D00992 Gold sodium thiomalate
    D08521 Sodium aurothiosulfate
    D00237 Auranofin
    D00991 Aurothioglucose
    D07478 Aurotioprol
  DG00763 Penicillamine
    D00496 Penicillamine
    D08330 Penicillamine hydrochloride
  D01809 Bucillamine
  D01146 Iguratimod
  D00448 Sulfasalazine
  D01395 Actarit
  D00749 Leflunomide
  DG00439 Tacrolimus
    D08556 Tacrolimus
    D00107 Tacrolimus
  DG00743 Azathioprine
    D00238 Azathioprine
    D03033 Azathioprine sodium
  DG00681 Methotrexate
    D00142 Methotrexate
    D02115 Methotrexate sodium
  D01392 Mizoribine
  DG02020 JAK inhibitor
    DG00719 Ruxolitinib
      D09959 Ruxolitinib
      D09960 Ruxolitinib phosphate
    DG02968 Fedratinib
      D10630 Fedratinib
      D11296 Fedratinib hydrochloride
    D11768 Pacritinib
    DG01366 Momelotinib
      D10315 Momelotinib
      D10358 Momelotinib dihydrochloride
      D10889 Momelotinib hydrochloride hydrate
    DG00742 Tofacitinib
      D09970 Tofacitinib
      D09783 Tofacitinib citrate
    D10308 Baricitinib
    DG02829 Upadacitinib
      D10994 Upadacitinib
      D10995 Upadacitinib tartrate
      D11048 Upadacitinib hydrate
    DG01991 Filgotinib
      D10871 Filgotinib
      D10872 Filgotinib hydrochloride
      D11106 Filgotinib maleate
    DG02833 Itacitinib
      D10944 Itacitinib
      D10945 Itacitinib adipate
    DG01853 Peficitinib
      D10653 Peficitinib
      D10721 Peficitinib hydrobromide
    D11970 Ritlecitinib tosylate
    D11400 Abrocitinib
    D11046 Delgocitinib
    DG02005 Oclacitinib
      D10141 Oclacitinib
      D10142 Oclacitinib maleate
    DG03044 Brepocitinib
      D11537 Brepocitinib
      D11538 Brepocitinib tosylate
    DG03058 Zotiraciclib
      D11599 Zotiraciclib
      D11600 Zotiraciclib citrate
    DG03080 Gusacitinib
      D11676 Gusacitinib
      D11677 Gusacitinib hydrochloride
    DG03114 Deuruxolitinib
      D11866 Deuruxolitinib
      D11867 Deuruxolitinib phosphate
    DG03175 Ivarmacitinib
      D12211 Ivarmacitinib
      D12212 Ivarmacitinib sulfate
    DG03264 Povorcitinib
      D12575 Povorcitinib
      D12576 Povorcitinib phosphate
    DG03332 Londamocitinib
      D13040 Londamocitinib
      D13041 Londamocitinib xinafoate
    D10365 Gandotinib
    D10585 Decernotinib
    D10728 Solcitinib
    D12118 Nezulcitinib
    D12502 Golidocitinib
    D12786 Lepzacitinib
    D12993 Frevecitinib
  D03203 Abatacept
  DG01936 TNF inhibitor
    D00742 Etanercept
    D02598 Infliximab
    D07436 Afelimomab
    D02597 Adalimumab
    D03441 Certolizumab pegol
    D04358 Golimumab
    DG00744 Lenalidomide
      D04687 Lenalidomide
      D09813 Lenalidomide hydrate
    D09944 Ozoralizumab
    D04690 Lenercept
    D05146 Nerelimomab
    D05263 Onercept
    D05393 Pegsunercept
    D10187 Pateclizumab
    D10320 Placulumab
  D02596 Tocilizumab
  D10161 Sarilumab
  D03684 Denosumab

Analgesic:
DG01984 Opioid analgesics
  DG00791 Fentanyl
    D00320 Fentanyl
    D01399 Fentanyl citrate
    D10811 Fentanyl hydrochloride
  DG00792 Alfentanil
    D07122 Alfentanil
    D00835 Alfentanil hydrochloride
  DG00793 Sufentanil
    D05938 Sufentanil
    D00845 Sufentanil citrate
  D02611 Phenoperidine
  DG00794 Anileridine
    D02941 Anileridine
    D02942 Anileridine hydrochloride
  DG00795 Remifentanil
    D08473 Remifentanil
    D01177 Remifentanil hydrochloride
  DG00810 Morphine
    D08233 Morphine
    D00842 Morphine sulfate
    D02271 Morphine hydrochloride hydrate
    D08234 Morphine tartrate
  DG00091 Opium
    D03444 Opium
    D06499 Opium tincture
  DG00811 Hydromorphone
    D08047 Hydromorphone
    D00839 Hydromorphone hydrochloride
  DG00812 Nicomorphine
    D07285 Nicomorphine
    D08273 Nicomorphine hydrochloride
  DG00813 Oxycodone
    D05312 Oxycodone
    D00847 Oxycodone hydrochloride
    D02175 Compound oxycodone
    D03783 Oxycodone terephthalate
    D05462 Oxycodone hydrochloride hydrate
  DG00814 Dihydrocodeine
    D07831 Dihydrocodeine
    D01481 Dihydrocodeine phosphate
    D03825 Dihydrocodeine bitartrate
    D07832 Dihydrocodeine thiocyanate
  D07435 Papaveretum
  DG01343 Oxymorphone
    D08323 Oxymorphone
    D00844 Oxymorphone hydrochloride
  DG00815 Ketobemidone
    D08100 Ketobemidone
    D08101 Ketobemidone hydrochloride
  DG00816 Pethidine
    D08343 Pethidine
    D01383 Meperidine hydrochloride
  D03855 Pethidine hydrochloride and levallorphan tartrate
  DG00817 Dextromoramide
    D07287 Dextromoramide
    D07808 Dextromoramide tartrate
  D07288 Piritramide
  DG00818 Dextropropoxyphene
    D07809 Dextropropoxyphene
    D00482 Propoxyphene hydrochloride
    D05632 Propoxyphene napsylate
  D07289 Bezitramide
  DG00819 Pentazocine
    D00498 Pentazocine
    D02111 Pentazocine lactate
    D02227 Pentazocine hydrochloride
  DG00820 Buprenorphine
    D07132 Buprenorphine
    D00836 Buprenorphine hydrochloride
  DG00821 Butorphanol
    D03197 Butorphanol
    D00837 Butorphanol tartrate
  DG00822 Nalbuphine
    D08246 Nalbuphine
    D00843 Nalbuphine hydrochloride
  D09999 Tramadol hydrochloride and acetaminophen
  DG00823 Tilidine
    D08597 Tilidine
    D06147 Tilidine hydrochloride
  DG00824 Tramadol
    D08623 Tramadol
    D01355 Tramadol hydrochloride
  D00838 Dezocine
  DG00825 Meptazinol
    D08182 Meptazinol
    D04924 Meptazinol hydrochloride
  DG00826 Tapentadol
    D06007 Tapentadol
    D10199 Tapentadol hydrochloride
  D11214 Oliceridine
  DG00999 Methadone
    D08195 Methadone
    D02102 Methadone hydrochloride
  DG01000 Levacetylmethadol
    D04716 Levomethadyl acetate
    D00840 Levomethadyl acetate hydrochloride
  DG01002 Levomethadone
    D08121 Levomethadone
    D08122 Levomethadone hydrochloride
  DG01003 Diamorphine
    D07286 Diamorphine
    D07810 Diacetylmorphine hydrochloride
  DG01076 Codeine
    C06174 Codeine
    D00195 Codeine
    D02101 Codeine phosphate
    D03579 Codeine polistirex
    D03580 Codeine sulfate
    D07740 Codeine hydrochloride
  D03445 Opium alkaloids hydrochlorides
  DG01341 Levorphanol
    D08123 Levorphanol
    D00841 Levorphanol tartrate
  DG01340 Eptazocine
    D07904 Eptazocine
    D01879 Eptazocine hydrobromide
  DG01339 Carfentanil
    D07620 Carfentanil
    D03405 Carfentanil citrate
  D03618 Cyclazocine
  D03156 Brifentanil hydrochloride
  D03863 Opium alkaloids and atropine
  D03866 Opium alkaloids and scopolamine
  D04649 Ketazocine
  D04764 Lofentanil oxalate
  D04973 Methadyl acetate
  D05048 Mirfentanil hydrochloride
  D05154 Nexeridine hydrochloride
  D05217 Ocfentanil hydrochloride
  D06208 Trefentanil hydrochloride
  D06268 Trimeperidine
  D06342 Xorphanol mesylate
  D07937 Etorphine
  D12660 Alphacetylmethadol
  D12661 Betacetylmethadol
  D12662 Allylprodine
  D12663 Ethylmethylthiambutene
  D12664 Diethylthiambutene
  D12665 Dimethylthiambutene
  D12666 Alphameprodine
  D12667 Betameprodine
  D12668 Clonitazene
  D12669 Etonitazene
  D12670 Desomorphine
  D12671 Dipipanone
  D12672 Dimenoxadol
  D12673 Dimepheptanol
  D12674 Alphamethadol
  D12675 Betamethadol
  D12676 Isomethadone
  D12677 Proheptazine
  D12678 Alphaprodine
  D12679 Betaprodine
  D12680 Etoxeridine
  D12681 Hydroxypethidine
  D12682 Furethidine
  D12683 Piminodine
  D12685 Benzethidine
  D12686 Hydromorphinol
  D12687 Levophenacylmorphan
  D12688 Phenomorphan
  D12689 Methyldihydromorphine
  D12690 Metopon
  D12691 Methyldesorphine
  D12692 Norlevorphanol
  D12693 Phenampromide
  D12694 Diampromide
  D12695 Levomoramide
  D12696 Levomethorphan
  D12697 Morpheridin
  D12698 Phenadoxone
  D12699 Dioxaphetyl butyrate
  D12700 Acetorphine
  D12701 Norpipanone
  D13025 Properidine
DG01586 Opioid receptor antagonist
  DG00820 Buprenorphine
    D07132 Buprenorphine
    D00836 Buprenorphine hydrochloride
  DG00997 Naltrexone
    D05113 Naltrexone
    D02095 Naltrexone hydrochloride
  DG00998 Nalmefene
    D05111 Nalmefene
    D02104 Nalmefene hydrochloride
    D10812 Nalmefene hydrochloride hydrate
  D06618 Methylnaltrexone bromide
  D02878 Alvimopan
  DG00078 Naloxegol
    D10479 Naloxegol
    D10375 Naloxegol oxalate
  DG01155 Naloxone
    D08249 Naloxone
    D01340 Naloxone hydrochloride
    D11620 Naloxone hydrochloride dihydrate
  DG01342 Naldemedine
    D10188 Naldemedine
    D10478 Naldemedine tosylate
  D10403 Eluxadoline
  DG01151 Nalorphine
    D08247 Nalorphine
    D08248 Nalorphine hydrochloride
  DG01340 Eptazocine
    D07904 Eptazocine
    D01879 Eptazocine hydrobromide
  DG01538 Samidorphan
    D10162 Samidorphan
    D10163 Samidorphan l-malate
  DG01830 Methylsamidorphan
    D10371 Methylsamidorphan
    D10648 Methylsamidorphan chloride
  DG03305 Navacaprant
    D12869 Navacaprant
    D12870 Navacaprant hydrochloride
  D03618 Cyclazocine
  D05667 Quadazocine mesylate
  D10349 Bevenopran
  D11831 Aticaprant
  D13002 Icalcaprant
DG01587 Opioid receptor agonist/antagonist
  D00838 Dezocine
  DG00825 Meptazinol
    D08182 Meptazinol
    D04924 Meptazinol hydrochloride
  DG00998 Nalmefene
    D05111 Nalmefene
    D02104 Nalmefene hydrochloride
    D10812 Nalmefene hydrochloride hydrate
  DG00031 Trimebutine
    D08639 Trimebutine
    D01500 Trimebutine maleate
  DG01273 Diprenorphine
    D07863 Diprenorphine
    D07864 Diprenorphine hydrochloride
DG01484 5-HT1B-receptor agonist
  DG01520 Cinitapride
    D07700 Cinitapride
    D07701 Cinitapride tartrate
  DG00835 Methysergide
    D02357 Methysergide
    D00681 Methysergide maleate
  DG00836 Sumatriptan
    D00451 Sumatriptan
    D00676 Sumatriptan succinate
  DG00837 Naratriptan
    D08255 Naratriptan
    D00674 Naratriptan hydrochloride
  D00415 Zolmitriptan
  DG00838 Rizatriptan
    D08485 Rizatriptan
    D00675 Rizatriptan benzoate
    D05740 Rizatriptan sulfate
  DG00839 Almotriptan
    D02824 Almotriptan
    D02825 Almotriptan malate
  DG00840 Eletriptan
    D07887 Eletriptan
    D01973 Eletriptan hydrobromide
    D11617 Eletriptan hydrobromide monohydrate
  DG00841 Frovatriptan
    D07997 Frovatriptan
    D04264 Frovatriptan succinate
  D02826 Alniditan dihydrochloride
  D03014 Avitriptan fumarate
  D04533 Indorenate hydrochloride
DG01485 5-HT1D-receptor agonist
  DG00835 Methysergide
    D02357 Methysergide
    D00681 Methysergide maleate
  DG00836 Sumatriptan
    D00451 Sumatriptan
    D00676 Sumatriptan succinate
  DG00837 Naratriptan
    D08255 Naratriptan
    D00674 Naratriptan hydrochloride
  D00415 Zolmitriptan
  DG00838 Rizatriptan
    D08485 Rizatriptan
    D00675 Rizatriptan benzoate
    D05740 Rizatriptan sulfate
  DG00839 Almotriptan
    D02824 Almotriptan
    D02825 Almotriptan malate
  DG00840 Eletriptan
    D07887 Eletriptan
    D01973 Eletriptan hydrobromide
    D11617 Eletriptan hydrobromide monohydrate
  DG00841 Frovatriptan
    D07997 Frovatriptan
    D04264 Frovatriptan succinate
  DG01520 Cinitapride
    D07700 Cinitapride
    D07701 Cinitapride tartrate
  D03014 Avitriptan fumarate
  D04533 Indorenate hydrochloride
DG01518 5-HT1B/1D-receptor agonist
  DG00833 Dihydroergotamine
    D07837 Dihydroergotamine
    D02211 Dihydroergotamine mesylate
    D07838 Dihydroergotamine tartrate
  DG00834 Ergotamine
    D07906 Ergotamine
    D00679 Ergotamine tartrate
  DG00835 Methysergide
    D02357 Methysergide
    D00681 Methysergide maleate
  DG00836 Sumatriptan
    D00451 Sumatriptan
    D00676 Sumatriptan succinate
  DG00837 Naratriptan
    D08255 Naratriptan
    D00674 Naratriptan hydrochloride
  D00415 Zolmitriptan
  DG00838 Rizatriptan
    D08485 Rizatriptan
    D00675 Rizatriptan benzoate
    D05740 Rizatriptan sulfate
  DG00839 Almotriptan
    D02824 Almotriptan
    D02825 Almotriptan malate
  DG00840 Eletriptan
    D07887 Eletriptan
    D01973 Eletriptan hydrobromide
    D11617 Eletriptan hydrobromide monohydrate
  DG00841 Frovatriptan
    D07997 Frovatriptan
    D04264 Frovatriptan succinate
  DG01520 Cinitapride
    D07700 Cinitapride
    D07701 Cinitapride tartrate
  DG01314 Elzasonan
    D03982 Elzasonan citrate
    D03983 Elzasonan hydrochloride
  D02826 Alniditan dihydrochloride
  D03014 Avitriptan fumarate
  D04533 Indorenate hydrochloride
DG01943 Triptan
  DG00836 Sumatriptan
    D00451 Sumatriptan
    D00676 Sumatriptan succinate
  DG00837 Naratriptan
    D08255 Naratriptan
    D00674 Naratriptan hydrochloride
  D00415 Zolmitriptan
  DG00838 Rizatriptan
    D08485 Rizatriptan
    D00675 Rizatriptan benzoate
    D05740 Rizatriptan sulfate
  DG00839 Almotriptan
    D02824 Almotriptan
    D02825 Almotriptan malate
  DG00840 Eletriptan
    D07887 Eletriptan
    D01973 Eletriptan hydrobromide
    D11617 Eletriptan hydrobromide monohydrate
  DG00841 Frovatriptan
    D07997 Frovatriptan
    D04264 Frovatriptan succinate
  D03014 Avitriptan fumarate

Hormonal agent:
DG01986 Estrogen
  DG00461 Ethinylestradiol
    D00554 Ethinyl estradiol
    D07928 Ethinylestradiol propanesulfonate
  DG00462 Estradiol
    D00105 Estradiol
    D01413 Estradiol valerate
    D01617 Estradiol dipropionate
    D01953 Estradiol benzoate
    D04061 Estradiol acetate
    D04063 Estradiol cypionate
    D04064 Estradiol enanthate
    D04065 Estradiol undecylate
    D07918 Estradiol hemihydrate
    D07919 Estradiol 17 beta-hemisuccinate
  DG00463 Estriol
    D00185 Estriol
    D01986 Estriol tripropionate
    D01989 Estriol diacetate benzoate
    D07920 Estriol succinate
    D07921 Estriol sodium succinate
  D00269 Chlorotrianisene
  DG00464 Estrone
    D00067 Estrone
    D00312 Estrone sodium sulfate
    D00948 Estropipate
  D07221 Promestriene
  DG00465 Conjugated estrogen
    D04070 Estrogens, conjugated
    D05987 Synthetic conjugated estrogens, B
  D01639 Tibolone
  D07434 Polyestradiol phosphate
  D00575 Mestranol
  D00576 Quinestrol
  D04041 Equilin
  D04071 Estrogens, esterified
  D05212 Nylestriol
  D04068 Estrazinol hydrobromide
  D04069 Estrofurate
DG02004 Progesterone
  DG00456 Norethisterone
    D00182 Norethindrone
    D00953 Norethindrone acetate
    D08285 Norethisterone enantate
  D01580 Lynestrenol
  D00950 Levonorgestrel
  D05679 Quingestanol acetate
  DG00457 Megestrol
    D08167 Megestrol
    D00952 Megestrol acetate
  DG00458 Medroxyprogesterone
    D08166 Medroxyprogesterone
    D00951 Medroxyprogesterone acetate
  D07220 Norgestrienone
  D04104 Etonogestrel
  D02367 Desogestrel
  D01159 Gestonorone caproate
  DG00467 Hydroxyprogesterone
    D08052 Hydroxyprogesterone
    D00949 Hydroxyprogesterone caproate
    D08053 Hydroxyprogesterone 17alfa-acetate
  D00066 Progesterone
  D01217 Dydrogesterone
  D04885 Medrogestone
  DG00468 Nomegestrol
    D07222 Nomegestrol
    D08281 Nomegestrol acetate
  D07223 Demegestone
  DG00469 Chlormadinone
    D07670 Chlormadinone
    D01299 Chlormadinone acetate
  D08431 Promegestone
  D03799 Dienogest
  D01374 Allylestrenol
  DG00470 Etynodiol
    D07939 Etynodiol
    D01294 Ethynodiol diacetate
  D00954 Norgestrel
  D02840 Altrenogest
  D04316 Gestodene
  D05003 Methynodiol diacetate
  D05209 Norgestimate
  D08429 Proligestone
DG01584 Estrogen receptor agonist
  DG00461 Ethinylestradiol
    D00554 Ethinyl estradiol
    D07928 Ethinylestradiol propanesulfonate
  DG00462 Estradiol
    D00105 Estradiol
    D01413 Estradiol valerate
    D01617 Estradiol dipropionate
    D01953 Estradiol benzoate
    D04061 Estradiol acetate
    D04063 Estradiol cypionate
    D04064 Estradiol enanthate
    D04065 Estradiol undecylate
    D07918 Estradiol hemihydrate
    D07919 Estradiol 17 beta-hemisuccinate
  DG00463 Estriol
    D00185 Estriol
    D01986 Estriol tripropionate
    D01989 Estriol diacetate benzoate
    D07920 Estriol succinate
    D07921 Estriol sodium succinate
  DG00464 Estrone
    D00067 Estrone
    D00312 Estrone sodium sulfate
    D00948 Estropipate
  D07221 Promestriene
  DG00465 Conjugated estrogen
    D04070 Estrogens, conjugated
    D05987 Synthetic conjugated estrogens, B
  D00898 Dienestrol
  DG00466 Diethylstilbestrol
    D00577 Diethylstilbestrol
    D00946 Diethylstilbestrol diphosphate
    D07826 Hexestrol diphosphate sodium
  D01639 Tibolone
  D07434 Polyestradiol phosphate
  D04071 Estrogens, esterified
  DG01630 beta-Estrogen receptor agonist
    D06631 Prinaberel
    D09899 Erteberel
  D00575 Mestranol
  D00576 Quinestrol
  D04041 Equilin
  D04068 Estrazinol hydrobromide
  D05192 Nitromifene citrate
  D05212 Nylestriol
DG01619 Estrogen receptor antagonist/modulator
  DG01621 Selective estrogen receptor modulator
    DG00476 Raloxifene
      D08465 Raloxifene
      D02217 Raloxifene hydrochloride
      D10606 Raloxifene hydrochloride hydrate
    D03062 Bazedoxifene acetate
    D04672 Lasofoxifene tartrate
    D08958 Ospemifene
    D01161 Fulvestrant
    D12049 Camizestrant
    DG03318 Giredestrant
      D11961 Giredestrant
      D12943 Giredestrant tartrate
    D09834 Levormeloxifene fumarate
    D10008 Fispemifene
  DG00734 Tamoxifen
    D08559 Tamoxifen
    D00966 Tamoxifen citrate
  DG00735 Toremifene
    D08620 Toremifene
    D00967 Toremifene citrate
  DG03078 Elacestrant
    D11671 Elacestrant
    D11672 Elacestrant hydrochloride
  D01281 Cyclofenil
  DG00474 Clomifene
    D07726 Clomifene
    D00962 Clomiphene citrate
  D08301 Ormeloxifene
  DG01265 Droloxifene
    D03911 Droloxifene
    D03912 Droloxifene citrate
  D01853 Miproxifene phosphate
  D02758 Acolbifene hydrochloride
  D02993 Arzoxifene hydrochloride
  D04496 Idoxifene
  D05106 Nafoxidine hydrochloride
  D05192 Nitromifene citrate
  D06084 Tesmilifene hydrochloride
  D06245 Trioxifene mesylate
  D06551 Afimoxifene
  D09380 Sivifene
  D09037 Zuclomiphene
DG01667 Progesterone receptor antagonist
  D00585 Mifepristone
  D07096 Aglepristone
  D09571 Onapristone
  D09972 Telapristone acetate
  D10016 Lonaprisan
DG01494 Gonadotropin-releasing hormone receptor agonist
  DG00499 Gonadorelin
    D08027 Gonadorelin
    D00988 Gonadorelin hydrochloride
    D03267 Gonadorelin diacetate
    D04361 Gonadorelin acetate
  DG00500 Nafarelin
    D08241 Nafarelin
    D00990 Nafarelin acetate
  DG00729 Buserelin
    D07259 Buserelin
    D01831 Buserelin acetate
  DG00730 Leuprorelin
    D08113 Leuprolide
    D00989 Leuprolide acetate
    D12337 Leuprolide mesylate
  DG00731 Goserelin
    D04405 Goserelin
    D00573 Goserelin acetate
  DG00732 Triptorelin
    D06247 Triptorelin
    D06248 Triptorelin pamoate
    D08649 Triptorelin acetate
  DG00733 Histrelin
    D02369 Histrelin
    D02116 Histrelin acetate
  DG01346 Fertirelin
    D07957 Fertirelin
    D04174 Fertirelin acetate
  D03694 Deslorelin
  D04823 Lutrelin acetate
DG01588 Somatostatin receptor agonist
  D07431 Somatostatin
  DG00501 Octreotide
    D00442 Octreotide
    D02250 Octreotide acetate
    D05230 Octreotide pamoate
    D06495 Octreotide acetate
    D11204 Octreotide hydrochloride
  D04666 Lanreotide acetate
  DG00502 Vapreotide
    D06281 Vapreotide
    D09988 Vapreotide acetate
  DG00503 Pasireotide
    D10147 Pasireotide
    D10497 Pasireotide diaspartate
    D10566 Pasireotide pamoate
  D06030 Technetium Tc 99m depreotide
  DG03248 Paltusotine
    D12477 Paltusotine
    D12478 Paltusotine hydrochloride
  D01859 Pentetreotide
  D03687 Depreotide
DG01590 Androgen receptor agonist
  DG01605 Anabolic steroid
    D07456 Androstanolone
    D00444 Stanozolol
    D00389 Metandienone
    DG00140 Metenolone
      D08193 Metenolone
      D01301 Methenolone enanthate
      D01375 Methenolone acetate
    D00490 Oxymetholone
    D05674 Quinbolone
    DG00141 Prasterone
      D08409 Prasterone
      D01616 Sodium prasterone sulfate hydrate
    D00462 Oxandrolone
    D07127 Norethandrolone
    DG00142 Nandrolone
      D08250 Nandrolone
      D00955 Nandrolone decanoate
      D00956 Nandrolone phenpropionate
      D01476 Nandrolone cyclohexylpropionate
      D01737 Nandrolone furylpropionate
      D05116 Nandrolone cyclotate
      D08251 Nandrolone laurate
    D01414 Ethylestrenol
    D01149 Oxabolone cipionate
    DG01275 Boldenone
      D07536 Boldenone
      D03145 Boldenone undecylenate
    DG01276 Methandriol
      D08196 Methandriol
      D08197 Methandriol dipropionate
    DG01631 Trenbolone
      D08627 Trenbolone
      D06211 Trenbolone acetate
    DG01632 Clostebol
      D07731 Clostebol
      D07732 Clostebol acetate
    D01533 Mestanolone
    D01461 Bolandiol dipropionate
    D03144 Bolasterone
    D03146 Bolenol
    D03147 Bolmantalate
    D05204 Norbolethone
    D05925 Stenbolone acetate
  D00327 Fluoxymesterone
  D00408 Methyltestosterone
  DG00460 Testosterone
    D00075 Testosterone
    D00957 Testosterone cypionate
    D00958 Testosterone enanthate
    D00959 Testosterone propionate
    D06085 Testosterone ketolaurate
    D06086 Testosterone phenylacetate
    D06087 Testosterone undecanoate
    D08573 Testosterone decanoate
    D08574 Testosterone phenylpropionate
  D04947 Mesterolone
  D00289 Danazol
